Decreased, cholesterol leads to Decreased,  plasma 11-ketotestosterone level
Key event relationship 2072, AOP-Wiki
Upstream event: Decreased, cholesterol
Downstream event: Decreased,  plasma 11-ketotestosterone level

Taxa (evidence): teleost fish (high), Vertebrates (low)
Sex: Male (high), Female (low)

Part of:
- PPARalpha Agonism Leading to Decreased Viable Offspring via Decreased 11-Ketotestosterone (AOP 323)

Description:
The cholesterol molecule is the precursor for all steroid hormone synthesis. Cholesterol is obtained from de novo synthesis within cells or uptake of extracellular cholesterol (Eacker et al., 2008), however the dependence on either source varies by species (Klinefelter et al., 2014). Cholesterol is then transported into the inner mitochondrial membrane via the steroidogenic acute regulatory protein (StAR). Cholesterol is then converted to pregnenolone via the enzyme cytochrome P450 side-chain cleavage (cyp11a1). This is the rate-limiting step of steroidogenesis (Arukwe, 2008). Pregnenolone is then used to produce all other steroid hormones. 11-KT is synthesized from testosterone primarily using the enzymes CYP11β1 and HSD11β2 (Yazawa et al., 2008).

Weight of evidence:
Time | Dose | Decreased Cholesterol? | Decreased 11-KT? | Citation | Species
48 hours | 1.7, 33, & 70 mg/g Bezafibrate | No | No | Velasco-Santamaría et al. 2011 | Danio Rerio
7 days | 33 & 70 mg/g Bezafibrate | Yes | No
21 days | 1.7 & 33 mg/g Bezafibrate | Yes | No
21 days | 70 mg/g Bezafibrate | Yes | Yes
67 days | 10 ug/L Gemfibrozil | Decreased ex vivo 11-KT production unless supplemented with 25OH-cholesterol | Fraz et al. 2018 | Danio Rerio
21 days | 0.04 mg/L Gemfibrozil | Yes | No | Lee et al. 2019 | Oryzias latipes
21 days | 0.4 & 3.7 mg/L Gemfibrozil | Yes | Yes

Biological plausibility:
The process of steroid hormone biosynthesis is well understood, and cholesterol is the precursor for all steroid hormones.

Empirical evidence:
Dose Concordance
In male zebrafish bezafibrate lowers cholesterol in lower doses than 11KT (Velasco-Santamaría et al. 2011).
In male medaka gemfibrozil lowers cholesterol in a lower dose than 11KT (Lee et al. 2019)
Temporal Concordance
Male zebrafish fed bezafibrate show lowered cholesterol days before lowered 11KT (Velasco-Santamaría et al. 2011).
Incidence Concordance
Fraz et al. (2018) show reduced ex vivo production of 11KT in male Zebrafish, due to gemfibrozil exposure, is corrected by addition of 25-hydroxycholesterol. This means the decreased steroid synthesis is due to decreased cholesterol availability. Addition of human chorionic gonadotropin, which binds to the LHCG receptor to promote 11KT synthesis, does not correct the decrease in 11KT.

Uncertainties and inconsistencies:
Although Al-Habsi et al. (2016) show female zebrafish exposed to gemfibrozil and/or atorvastatin have decreased cholesterol and testosterone, decreased testosterone was not seen in males. Although several papers show 11KT is generally correlated with testosterone concentrations (Spanò et al., 2004; Maclatchy & Vanderkraak 1995; Lorenzi et al., 2008), it’s uncertain if 11KT was actually affected.
11KT levels can have high variability between fish. Although Lee et al. (2019) shows a decrease in testosterone and 11KT in a 21-day study, steroid measurements from the 155-day study showed no significant effects. This is possibly due to limited samples size (n=3-5).

Response-response relationship:
Velasco-Santamaría et al. (2011) sampled male zebrafish fed several doses of bezafibrate (1.7, 33, & 70 mg BZF/g food) at several timepoints (48 hours, 7 days, and 21 days). Decreased plasma cholesterol is observed after 7 days to 33 mg/g. However, 11-KT isn’t significantly decreased until 21 days to 70 mg/g. There is a positive linear correlation between cholesterol and 11KT (r=0.291, p=0.0004). These decreases are observed without significant changes to cyp11a1 or StAR.
Male medaka exposed to gemfibrozil for 21 days show decreased cholesterol with doses of 0.03, 0.3, and 3.0 mg/L. However, decreases in 11KT is only significant at doses of 0.3 and 3.0 mg/L (Lee et al. 2019).

Time scale:
Decreases in cholesterol in Zebrafish due to bezafibrate exposure can be seen after 7 days, however, decreases in plasma 11-KT aren’t significant until 14 days later (Velasco-Santamaría et al. 2011).
A six-week exposure to gemfibrozil, a cholesterol-lowering pharmaceutical, is sufficient to lower 11-KT levels in the plasma, testes, and whole-body samples of male Zebrafish (Fraz et al. 2018). A 21-day exposure to gemfibrozil is sufficient to lower plasma cholesterol and 11-KT levels in male Japanese Medaka (Lee et al. 2019).

Feedback loops:
Decreases in plasma cholesterol are correlated with a slight increase in StAR in zebrafish (Velasco-Santamaría et al. 2011). This is a possible compensatory mechanism to increase the amount of cholesterol in the mitochondria.

Taxonomic applicability:
Taxanomic Applicability: The understanding of steroid hormone biosynthesis is developed from human and rodent studies but is generally conserved among vertebrates. Cyp11a1, which performs the first step of converting cholesterol to steroid hormones, is only found in vertebrates (Slominski et al., 2015). However, the relationship may not be relevant or studied in organisms in which 11KT isn't a primary androgen. 11KT is particularly relevant teleost fish as it is the dominant androgen and involved in testicular development and courtship behavior (Brantley et al., 1993; Barannikova et al., 2004; Gemmell et al., 2019). Evidence supporting this KER comes from a few fish species, including zebrafish and medaka, but is biologically plausible for all teleost fish.
Sex Applicability: Male and female fish use the same biological processes to produce steroids and express the necessary enzymes. In most fish species 11KT is significantly lower in females versus males, however a a few species of the order Perciformes show no sexual dimorphism (Lokman et al. 2002). In species with sexual dimorphism, males could show more significant effects resulting from lowered 11-KT than females. Decreased production of 11-KT in females may not be detectable due to low baseline production, however there are few studies available showing the relationship between cholesterol and 11KT in female fish.
Life-Stage Applicability:

References:
Al-Habsi, A.A., A. Massarsky, T.W. Moon (2016) “Exposure to gemfibrozil and atorvastatin affects cholesterol metabolism and steroid production in zebrafish (Danio rerio)”, Comparative Biochemistry and Physiology, Part B, Vol. 199, Elsevier, pp. 87-96. http://dx.doi.org/10.1016/j.cbpb.2015.11.009
Arukwe, A. (2008) “Steroidogenic acute regulatory (StAR) protein and cholesterol side-chain cleavage (P450scc)-regulated steroidogenesis as an organ-specific molecular and cellular target for endocrine disrupting chemical in fish”, Cell Biology and Toxicology, Vol. 24, Springer, pp. 527-540. https://doi.org/10.1007/s10565-008-9069-7
Barannikova, I.A., L.V. Bayunova, T.B. Semenkova (2004) “Serum levels of testosterone, 11-ketotestosterone and oestradiol-17β in three species of sturgeon during gonadal development and final maturation induced by hormonal treatment”, Journal of Fish Biology, Vol. 64(5), Wiley-Blackwell, pp. 1330-1338. https://doi.org/10.1111/j.0022-1112.2004.00395.x
Brantley, R.K., J.C. Wingfield, A.H. Bass (1993) “Sex steroid levels in Porichthys notatus, a fish with alternative reproductive tactics, and a review of the hormonal bases for male dimorphism among teleost fishes”, Hormones and Behavior, Vol. 27(3), Elsevier, pp. 332-347. https://doi.org/10.1006/hbeh.1993.1025
Eacker, S. M. et al. (2008) “Hormonal regulation of testicular steroid and cholesterol homeostasis”, Molecular Endocrinology, Vol. 22(3), pp. 623-635. https://doi.org/10.1210/me.2006-0534
Fraz, S., A.H. Lee, J.Y. Wilson (2018) “Gemfibrozil and carbamazepine decrease steroid production in zebrafish testes (Danio rerio)”, Aquatic Toxicology, Vol. 198, Elsevier, pp. 1-9. https://doi.org/10.1016/j.aquatox.2018.02.006
Gemmell, N.J. et al. (2019) “Natural sex change in fish”, in Sex Determination in Vertebrates, Vol. 134, Academic Press, pp. 71-117. doi: 10.1016/bs.ctdb.2018.12.014.
Klinefelter, G.R., J.W. Laskey, R.P. Amann (2014) “Statin drugs markedly inhibit testosterone production by rat Leydig cells in vitro: Implications for men”, Reproductive Toxicology, Vol. 45, Elsevier, pp. 52-58. https://doi.org/10.1016/j.reprotox.2013.12.010
Lee, G. et al. (2019) “Effects of gemfibrozil on sex hormones and reproduction related performances of Oryzias latipes following long-term (155 d) and short-term (21 d) exposure”, Ecotoxicology and Environmental Safety, Vol. 173, Elsevier, pp. 174-181. https://doi.org/10.1016/j.ecoenv.2019.02.015
Lokman, P.M. et al. (2002) “11-Oxygenated androgens in female teleosts: prevalence, abundance, and life history implications”, General and Comparative Endocrinology, Vol. 129, Academic Press, pp. 1-12. doi: 10.1016/s0016-6480(02)00562-2
Lorenzi, V. et al. (2008) “Diurnal patterns and sex differences in cortisol, 11-ketotestosterone, testosterone, and 17β-estradiol in the bluebanded goby (Lythrypnus dalli)”, General and Comparative Endocrinology, Vol. 155(2)., Elsevier, pp. 438-446. https://doi.org/10.1016/j.ygcen.2007.07.010
MacLatchy, D.L., G.J. Vanderkraak (1995) “The phytoestrogen β-sitosterol alters the reproductive endocrine status of goldfish”, Toxicology and Applied Pharmacology, Vol. 134(2), Elsevier, pp. 305-312. https://doi.org/10.1006/taap.1995.1196
Slominski, A.T. et al. (2015) “Novel activities of CYP11A1 and their potential physiological significance”, The Journal of Steroid Biochemistry and Molecular Biology, Vol. 151, Elsevier, pp. 25-37. https://doi.org/10.1016/j.jsbmb.2014.11.010
Spanó, L. et al. (2004) “Effects of atrazine on sex steroid dynamics, plasma vitellogenin concentration and gonad development in adult goldfish (Carassius auratus)”, Aquatic Toxicology, Vol. 66(4), Elsevier, pp. 369-379. https://doi.org/10.1016/j.aquatox.2003.10.009
Velasco-Santamaría, Y.M. et al. (2011) “Bezafibrate, a lipid-lowering pharmaceutical, as a potential endocrine disruptor in male zebrafish (Danio rerio)”, Aquatic Toxicology, Vol. 105, Elsevier, pp. 107-118. doi:10.1016/j.aquatox.2011.05.018
Yazawa, T. (2008) “Cyp11b1 is induced in the murine gonad by luteinizing hormone/human chorionic gonadotropin and involved in the production of 11-ketotestosterone, a major fish androgen: Conservation and evolution of the androgen metabolic pathway”, Endocrinology, Vol. 149(4), Oxford Academy, pp. 1786-1792. https://doi.org/10.1210/en.2007-1015